Dopamine biosynthesis in Sus scrofa (Pig)

Class: Catecholamine biosynthesis

Sub-pathway: dopamine from L-tyrosine
Step 2 of 2: Aromatic-L-amino-acid decarboxylase, gene DDC, UniProt P80041, EC 4.1.1.28
  L-dopa + H(+) => dopamine + CO2 [RHEA:12272] PMID:8670114
  5-hydroxy-L-tryptophan + H(+) => serotonin + CO2 [RHEA:18533] PMID:8670114
  Cofactors: pyridoxal 5'-phosphate
  Evidence for the pathway: experimental (PMID:8670114)
